Reaction: 5,10-methylenetetrahydrofolate:dCMP C-methyltransferase
KEGG reaction R01670

## Equation
5,10-Methylenetetrahydrofolate + dCMP <=> Dihydrofolate + Deoxy-5-methylcytidylate

## Compounds
  5,10-Methylenetetrahydrofolate (C00143, C20H23N7O6)
  dCMP (C00239, C9H14N3O7P)
  Dihydrofolate (C00415, C19H21N7O6)
  Deoxy-5-methylcytidylate (C03495, C10H16N3O7P)

## Substrate-product pairs
  5,10-Methylenetetrahydrofolate / Dihydrofolate (RC00219)
  dCMP / Deoxy-5-methylcytidylate (RC00332)

## Enzymes
  deoxycytidylate C-methyltransferase (EC 2.1.1.54)

## Cross-references
  RHEA: 11571
